A biosynthetic gene cluster
Organism: Streptomyces sp. IB2014 016-6 (NCBI taxon 2517818)
Biosynthetic class: other
Locus: SGBF01000041.1, positions 86569-105957
Annotation: completeness unknown, quality questionable.

Genes, in cluster order
EW053_28335 (TXL86004.1; 390 aa, + strand): epoxide hydrolase. predicted role: biosynthetic, additional; domains PF00561, Abhydrolase_6
EW053_28340 (TXL86005.1; 1061 aa, - strand): amidohydrolase
EW053_28345 (TXL86119.1; 416 aa, - strand): PLP-dependent aminotransferase family protein. predicted role: biosynthetic, additional; domain order Aminotran_1_2
EW053_28350 (TXL86120.1; 459 aa, - strand): enoyl-CoA hydratase/isomerase family protein. predicted role: biosynthetic, additional; domain order ECH
EW053_28355 (TXL86006.1; 254 aa, - strand): enoyl-CoA hydratase/isomerase family protein. predicted role: biosynthetic, additional; domain order ECH
EW053_28360 (TXL86007.1; 401 aa, - strand): type III polyketide synthase. predicted role: biosynthetic; domains Chal_sti_synt_C
EW053_28365 (TXL86008.1; 414 aa, - strand): aminotransferase class I/II-fold pyridoxal phosphate-dependent enzyme. predicted role: biosynthetic, additional; domain order Aminotran_1_2
EW053_28370 (TXL86009.1; 455 aa, - strand): phenylacetate--CoA ligase family protein. amp-binding domain accepting Compound 4 (formed by the decarboxylative condensation of L-Phe and succinyl-CoA) (Structure-based inference [PMID 31310031]; Homology [PMID 31310031]); domain order AMP-binding
EW053_28375 (TXL86010.1; 283 aa, - strand): enoyl-CoA hydratase. predicted role: biosynthetic, additional; domain order ECH
EW053_28380 (TXL86011.1; 335 aa, + strand): LuxR family transcriptional regulator
EW053_28385 (TXL86012.1; 439 aa, - strand): MFS transporter. predicted role: transport
EW053_28390 (TXL86013.1; 332 aa, - strand): hypothetical protein. predicted role: biosynthetic, additional; domains RimK
EW053_28395 (TXL86014.1; 477 aa, - strand): rRNA cytosine-C5-methyltransferase
EW053_28400 (TXL86015.1; 318 aa, - strand): methionyl-tRNA formyltransferase. predicted role: biosynthetic, additional; EC 2.1.2.9

References: doi:10.1002/anie.201905538, PMID 31310031

This cluster makes perquinoline A, perquinoline B, perquinoline C (MIBiG BGC0002034).

Compounds
perquinoline A
perquinoline B
perquinoline C